An enzyme

[Reaction]
  The enzyme cleaves the von Willebrand factor at bond Tyr842!Met843 within the A2 domain

Name of this enzyme: ADAMTS13 endopeptidase
EC 3.4.24.87
Class: Hydrolases > Acting on peptide bonds (peptidases) > Metalloendopeptidases
Also called: ADAMTS VWF cleaving metalloprotease; ADAMTS-13; ADAMTS13; vWF-cleaving protease; VWF-CP; vWF-degrading protease; Upshaw factor; von Willebrand factor cleaving protease; ADAMTS13 peptidase

[Comment]
  In peptidase family M12.

[Orthologs]
  a disintegrin and metalloproteinase with thrombospondin motifs 13 (ADAMTS13, K08627): human ADAMTS13

[History]
  EC 3.4.24.87 created 2009

[References]
  Fujikawa K et al. Purification of human von Willebrand factor-cleaving protease and its identification as a new member of the metalloproteinase family. Blood 98:1662-6 (2001) PMID:11535495
  Dong JF et al. ADAMTS-13 rapidly cleaves newly secreted ultralarge von Willebrand factor multimers on the endothelial surface under flowing conditions. Blood 100:4033-9 (2002) PMID:12393397
